Organism: Moraxellaceae
Source: RegPrecise 3
Regulator type: Transcription factor
Regulation mode: repressor
Genomes: Acinetobacter sp. ADP1 (3 genes); Acinetobacter baumannii AB0057 (4 genes)
Most common sites: ATTGGATCCAAT, TATGGATCCATA, TTTGGATCCAAT, TTTGGATCCATT, AACCGATCCAAT, ATTTGATCAATA

Regulated gene orthologs, most conserved first:
- vanA (Vanillate O-demethylase oxygenase subunit (EC 1.14.13.82)): 2 of 2 genomes (ACIAD0980, AB57_1200)
- vanB (vanillate O-demethylase oxidoreductase (Vanillate degradation ferredoxin-like protein)): 2 of 2 genomes (ACIAD0979, AB57_1199)
- vanK (vanillate transporter (MFS superfamily)): 2 of 2 genomes (ACIAD0982, AB57_1201)
- vanP (porin for vanillate trafficking): 1 of 2 genomes (AB57_1202)

Regulog: VanR - Moraxellaceae
Biological process: Vanillate utilization
Effector: Vanillate
Regulator family: GntR/Others
